nibrin
KEGG ortholog K10867
Symbol: NBN, NBS1

[Pathways]
  Homologous recombination (map03440)
  Cellular senescence (map04218)

[Diseases]
  Immunodeficiency associated with DNA repair defects (H00094)
  Aplastic anemia (H01132)
  Nijmegen breakage syndrome (H01344)

[Functional classification]
  KEGG Orthology (KO) > Brite Hierarchies > Protein families: genetic information processing > DNA replication proteins
  KEGG Orthology (KO) > Brite Hierarchies > Protein families: genetic information processing > DNA repair and recombination proteins
  DNA replication proteins > Eukaryotic type > DNA Replication Termination Factors > MRN complex
  DNA repair and recombination proteins > Eukaryotic type > DSBR (double strand breaks repair) > HR (homologous recombination) > MRN(MRX) complex
  DNA repair and recombination proteins > Eukaryotic type > DSBR (double strand breaks repair) > HR (homologous recombination) > BRCA1-C complex

[Genes in model organisms]
  Homo sapiens (human): NBN
  Mus musculus (house mouse): Nbn
  Drosophila melanogaster (fruit fly): nbs
  Arabidopsis thaliana (thale cress): NBS1
  Rattus norvegicus (rat): Nbn
  Danio rerio (zebrafish): nbn
  Oryza sativa japonica (Japanese rice): NBS1

[References]
  Stiff T et al. Nbs1 is required for ATR-dependent phosphorylation events. EMBO J 24:199-208 (2005) doi:10.1038/sj.emboj.7600504
  Varon R et al. Nibrin, a novel DNA double-strand break repair protein, is mutated in Nijmegen breakage syndrome. Cell 93:467-76 (1998) PMID:9590180
